Regulon: GRF3 regulon
Species: Arabidopsis thaliana
Database: AGRIS AtRegNet
Regulator gene: AT2G36400, general regulatory factor 3

Targets (3):
- KNAT7 (AT1G62990), homeobox knotted-like protein: direct, Taylor-Teeples et al. 2014, PMID 25533953
- VND7 (AT1G71930), vascular related NAC-domain protein 7: direct, Taylor-Teeples et al. 2014, PMID 25533953
- IRX9 (AT2G37090), Nucleotide-diphospho-sugar transferases superfamily protein: direct, Taylor-Teeples et al. 2014, PMID 25533953
